Type: protein
Organism: Homo sapiens

Targets:
- [this protein] down-regulates the activity of RAB5A by binding. PMID 33725482
- [this protein] down-regulates the activity of RAB5B by binding. PMID 33725482
- [this protein] down-regulates the activity of RAB5C by binding. PMID 33725482

Regulator: LYST
Identifier: Q99698
Protein name: Lysosomal-trafficking regulator